A human gene variant entry

## Variations
mutations; OmimVar: 610619

## Networks
Coagulation cascade (nt06514)

## Diseases
Factor XII deficiency (H00941)
Hereditary angioedema (H01006)

The variant described above: F12 mutation
KEGG variant 2161v1, Homo sapiens
Type: Loss of function
Gene: F12  coagulation factor XII preproprotein

## References
Levi M et al. Hereditary angioedema: Linking complement regulation to the coagulation system. Res Pract Thromb Haemost 3:38-43 (2019) PMID:30656274
Chou SC et al. Characterization of congenital factor XII deficiency in Taiwanese patients: identification of one novel and one common mutation. Int J Hematol 116:528-533 (2022) PMID:35675023
